Reaction: S-adenosyl-L-methionine + 2 Flavodoxin reduced + Diploptene = 2 Flavodoxin semi oxidized + L-methionine + Adenosylhopane
Not balanced or not checked.

The same reaction in each source database:
- BiGG: 2 Flavodoxin semi oxidized + L-Methionine + Adenosylhopane = S-Adenosyl-L-methionine + 2 Flavodoxin reduced + H+ + Diploptene

Names: Diploptene adenosyltransferase and reductase

Source identifiers: BiGG DPLPTAT
MetaNetX MNXR97775
